Pathway: glycolate biosynthesis
Organism: Nitrosospira multiformis (strain ATCC 25196 / NCIMB 11849 / C 71)

Class: Organic acid metabolism

Sub-pathway: glycolate from 2-phosphoglycolate
Step 1 of 1: Phosphoglycolate phosphatase, gene Nmul_A2370, UniProt Q2Y6G2, EC 3.1.3.18
  2-phosphoglycolate + H2O = glycolate + phosphate [RHEA:14369]
  Cofactors: Mg(2+)
  Evidence for the pathway: by sequence model
